Peptidoglycan biosynthesis in Rickettsia africae (strain ESF-5)

Class: Cell wall biogenesis

Member: D-alanine--D-alanine ligase, gene ddl (RAF_ORF0310), UniProt C3PMU6, EC 6.3.2.4
  2 D-alanine + ATP = D-alanyl-D-alanine + ADP + phosphate + H(+) [RHEA:11224]
  Cofactors: Mg(2+), Mn(2+)
  Location: Cytoplasm
  Function: Cell wall formation.
  Evidence for the pathway: by sequence model
Member: Phospho-N-acetylmuramoyl-pentapeptide-transferase, gene mraY (RAF_ORF0825), UniProt C3PP35, EC 2.7.8.13
  UDP-N-acetyl-alpha-D-muramoyl-L-alanyl-gamma-D-glutamyl-meso-2,6-diaminopimeloyl-D-alanyl-D-alanine + di-trans,octa-cis-undecaprenyl phosphate = di-trans,octa-cis-undecaprenyl diphospho-N-acetyl-alpha-D-muramoyl-L-alanyl-D-glutamyl-meso-2,6-diaminopimeloyl-D-alanyl-D-alanine + UMP [RHEA:28386]
  Cofactors: Mg(2+)
  Location: Cell inner membrane; Multi-pass membrane protein
  Function: Catalyzes the initial step of the lipid cycle reactions in the biosynthesis of the cell wall peptidoglycan: transfers peptidoglycan precursor phospho-MurNAc-pentapeptide from UDP-MurNAc-pentapeptide onto the lipid carrier undecaprenyl phosphate, yielding undecaprenyl-pyrophosphoryl-MurNAc-pentapeptide, known as lipid I.
  Evidence for the pathway: by sequence model
Member: UDP-N-acetylglucosamine 1-carboxyvinyltransferase, gene murA (RAF_ORF0800), UniProt C3PP14, EC 2.5.1.7
  phosphoenolpyruvate + UDP-N-acetyl-alpha-D-glucosamine = UDP-N-acetyl-3-O-(1-carboxyvinyl)-alpha-D-glucosamine + phosphate [RHEA:18681]
  Location: Cytoplasm
  Function: Cell wall formation. Adds enolpyruvyl to UDP-N-acetylglucosamine.
  Evidence for the pathway: by sequence model
Member: UDP-N-acetylmuramate--L-alanine ligase, gene murC (RAF_ORF0308), UniProt C3PMU4, EC 6.3.2.8
  UDP-N-acetyl-alpha-D-muramate + L-alanine + ATP = UDP-N-acetyl-alpha-D-muramoyl-L-alanine + ADP + phosphate + H(+) [RHEA:23372]
  Location: Cytoplasm
  Evidence for the pathway: by sequence model
Member: UDP-N-acetylglucosamine--N-acetylmuramyl-(pentapeptide) pyrophosphoryl-undecaprenol N-acetylglucosamine transferase, gene murG (RAF_ORF0524), UniProt C3PND5, EC 2.4.1.227
  di-trans,octa-cis-undecaprenyl diphospho-N-acetyl-alpha-D-muramoyl-L-alanyl-D-glutamyl-meso-2,6-diaminopimeloyl-D-alanyl-D-alanine + UDP-N-acetyl-alpha-D-glucosamine = di-trans,octa-cis-undecaprenyl diphospho-[N-acetyl-alpha-D-glucosaminyl-(1->4)]-N-acetyl-alpha-D-muramoyl-L-alanyl-D-glutamyl-meso-2,6-diaminopimeloyl-D-alanyl-D-alanine + UDP + H(+) [RHEA:31227]
  Location: Cell inner membrane; Peripheral membrane protein; Cytoplasmic side
  Function: Cell wall formation. Catalyzes the transfer of a GlcNAc subunit on undecaprenyl-pyrophosphoryl-MurNAc-pentapeptide (lipid intermediate I) to form undecaprenyl-pyrophosphoryl-MurNAc-(pentapeptide)GlcNAc (lipid intermediate II).
  Evidence for the pathway: by sequence model
